What Kind of Signaling Maintains Pluripotency and Viability in Human-Induced Pluripotent Stem Cells Cultured on Laminin-511 with Serum-Free Medium?
What Kind of Signaling Maintains Pluripotency and Viability in Human-Induced Pluripotent Stem Cells Cultured on Laminin-511 with Serum-Free Medium?. Yoshiki Nakashima, et al. Biores Open Access. 2016;5(1):84-93. PMC4834485, F3

Signaling pathways in serum-free and feeder cell-free culture systems (on laminin-511). Cadherin is activated by a cell junction. When N-cadherin is activated, transcriptional enhancement of FGFR occurs. As a result, the FGF2 signal pathway is activated. This signaling pathway has an important role in the expression of FGFR attachment to the cell membrane. In cultures using a laminin-511 scaffold, the E-cadherin-α6β1 integrin signal pathway is required to control cell death in hiPSCs. PI3K signaling promotes expression of Rac1. Rac1 binds to cadherins, and cadherins prevent endocytosis. When α6β1 integrin is combined with laminin-511, Fyn-RhoA-ROCK signaling is induced. As a result, hiPSC death caused by ROCK is repressed. Laminin-511 can directly bind to α3β1 integrin and, thereby, activate the PI3K/AKT signaling pathway through Ras. In addition, linkage of α6β4 activates the MAP kinase pathways directly through Ras.
